Pathway: lipid IV(A) biosynthesis
Organism: Dichelobacter nodosus (strain VCS1703A)

Class: Glycolipid biosynthesis

Sub-pathway: lipid IV(A) from (3R)-3-hydroxytetradecanoyl-[acyl-carrier-protein] and UDP-N-acetyl-alpha-D-glucosamine
Step 6 of 6: Tetraacyldisaccharide 4'-kinase, gene lpxK (DNO_0843), UniProt A5EYE3, EC 2.7.1.130
  a lipid A disaccharide + ATP = a lipid IVA + ADP + H(+) [RHEA:67840]
  Evidence for the pathway: by sequence model
